# C1y-C1y:*-*:C1b+C1y+O2x-C1b+C1y+O2x; C1y-C1y:*-*:C1y+C1y+O1a-C1y+C1y+O1a
KEGG reaction class RC00403 (atom-type changes at the reaction centre, the different atoms and the matched atoms)

[Substrate-product pairs]
- GDP-mannose / GDP-L-galactose

[Reactions]
- GDP-mannose <=> GDP-L-galactose (R00889)

[Pathways]
- Ascorbate and aldarate metabolism (rn00053)
- Amino sugar and nucleotide sugar metabolism (rn00520)
- Metabolic pathways (rn01100)
- Biosynthesis of secondary metabolites (rn01110)
- Biosynthesis of cofactors (rn01240)
- Biosynthesis of nucleotide sugars (rn01250)

[Orthologs]
- GDP-D-mannose 3', 5'-epimerase [EC:5.1.3.18 5.1.3.-] (K10046)
